MNXR188649: Phosphatidylglycerol synthase (n-C12:0)

Reaction: CMP + Phosphatidylglycerophosphate (didodecanoyl, n-C12:0) = CDP-1,2-didodecanoylglycerol + sn-glycerol 3-phosphate
Mass and charge balanced.
Compounds:
- CMP (MNXM1103302; chebi:60377), C9H12N3O8P, charge -2, SMILES NC1=NC(=O)N([C@@H]2O[C@H](COP(=O)([O-])[O-])[C@@H](O)[C@H]2O)C=C1
- Phosphatidylglycerophosphate (didodecanoyl, n-C12:0) (MNXM5266; biggM:pgp120), C30H58O13P2, charge -2, SMILES CCCCCCCCCCCC(=O)OCC(COP(=O)([O-])OCC(O)COP(=O)([O-])O)OC(=O)CCCCCCCCCCC
- CDP-1,2-didodecanoylglycerol (MNXM4507; biggM:cdpdddecg), C36H63N3O15P2, charge -2, SMILES CCCCCCCCCCCC(=O)OCC(COP(=O)([O-])OP(=O)([O-])OCC1OC(N2C=CC(N)=NC2=O)C(O)C1O)OC(=O)CCCCCCCCCCC
- sn-glycerol 3-phosphate (MNXM66; chebi:57597), C3H7O6P, charge -2, SMILES O=P([O-])([O-])OC[C@H](O)CO
EC numbers: 2.7.8.5 (CDP-diacylglycerol--glycerol-3-phosphate 1-phosphatidyltransferase)

The same reaction in each source database:
- BiGG PGSA120 (Phosphatidylglycerol synthase (n-C12:0)): CMP C9H12N3O8P + H+ + Phosphatidylglycerophosphate (didodecanoyl, n-C12:0) = CDP-1,2-didodecanoylglycerol + Glycerol 3-phosphate
- ModelSEED rxn09108 (Phosphatidylglycerol synthase (n-C12:0); PGSA120): Glycerol-3-phosphate + CDP-1,2-didodecanoylglycerol = CMP + Phosphatidylglycerophosphate didodecanoyl
- VMH PGSA120: CDP-1,2-didodecanoylglycerol + Glycerol 3-phosphate => h + CMP + Phosphatidylglycerophosphate (didodecanoyl, n-C12:0)
